Guanine degradation in Dictyostelium discoideum (Social amoeba)

Class: Purine metabolism

Sub-pathway: xanthine from guanine
Step 1 of 1: Guanine deaminase, gene guaD, UniProt Q86AW9, EC 3.5.4.3
  guanine + H2O + H(+) = xanthine + NH4(+) [RHEA:14665]
  Cofactors: Zn(2+)
  Function: Catalyzes the hydrolytic deamination of guanine, producing xanthine and ammonia.
